(dichloro)tetraammineruthenium(III)
Homo sapiens, Comparative Toxicogenomics Database, MeSH C543901

(dichloro)tetraammineruthenium(III) results in increased activity of protein:
- CASP3 (PMID 20600797)
